Reaction: H+ + NADPH + O2 + 3-epi-1-beta, 25-Dihydroxyvitamin D3 <-> H2O + NADP+ + 3-epi-Trihydroxyvitamin D3 (SABIO-RK)
MetaNetX Reaction: MNXR133174

Homo sapiens: vitamin D3 24-hydroxylase (EC 1.14.15.16), CYP24A1 (Q07973). Source: Metabolism of A-ring diastereomers of 1alpha,25-dihydroxyvitamin D3 by CYP24A1 (PMID 15358094).
  3-epi-1-beta, 25-Dihydroxyvitamin D3 + NADPH + H+ + O2 => 3-epi-Trihydroxyvitamin D3 + H2O + NADP+; rate law Michaelis-Menten; recombinant; pH 7.4; concentration(unknown compound) 1e-08 to 3e-08 M, concentration(3-epi-1-beta, 25-Dihydroxyvitamin D3) 0 to 1e-05 M, Km(3-epi-1-beta, 25-Dihydroxyvitamin D3) 1.2e-06 ± 3.6e-07 M, Vmax 0.007667 ± 0.002167 mol s^-1 mol^-1, concentration(NADPH) 0.001 M